Gfral (MGI:MGI:3607786)
GO-CAM causal activity model. Organism: Mus musculus.

Annotated activities:
- Gfral acts causally upstream of or within negative regulation of extrinsic apoptotic signaling pathway in absence of ligand [PMID 16086688]
- Gfral acts causally upstream of or within stress-activated protein kinase signaling cascade [PMID 16086688]
- Gfral acts causally upstream of or within negative regulation of neuron apoptotic process [PMID 16086688]
Other statements:
- Gfral (located in plasma membrane) [PMID 16086688]